Causal activity model. Organism: Homo sapiens, Human herpesvirus 2 strain 333.

1. receptor ligand activity, enabled by gD [direct assay: PMID 25231300]
   input: NECTIN1 [PMID 25231300]
   occurs in: virion membrane [GO_REF:0000024]
   part of: symbiont entry into host cell [PMID 25231300]
   directly positively regulates (+) step 2 (NECTIN1 virus receptor activity) [direct assay: PMID 25231300]

2. virus receptor activity, enabled by NECTIN1 [direct assay: PMID 25231300]
   occurs in: plasma membrane [PMID 34587223]
   part of: symbiont entry into host cell [PMID 25231300]

Gene products: NECTIN1, gD

Model: NECTIN1 is the receptor for herpes simplex virus 2/HHV-2 envelope glycoprotein D (Human).